KBTBD2: innate immunity interactions
Curated in InnateDB. Organism: Homo sapiens.

- CUL3 physically associates with KBTBD2 (physical association). anti tag coimmunoprecipitation, epithelial cell, embryonic kidney cell line, PMID 21145461